EC 3.1.4.52: cyclic-guanylate-specific phosphodiesterase (BRENDA) (part 2 of 3)
Reaction: cyclic di-3',5'-guanylate + H2O = 5'-phosphoguanylyl(3'->5')guanosine

Protein in Vibrio cholerae serotype O1: expression of genes cdgC and mbaA harboring both EAL and GGDEF motifs is higher in the rugose phase variant than in the smooth variant. CdgC regulates expression of genes required for Vibrio cholerae polysaccharide synthesis and the transcriptional regulator genes vpsR, vpsT, and hapR. CdgC also regulates expression of genes involved in extracellular protein secretion, flagellar biosynthesis, and virulence factor production. The regulons of CdgC and MbaA overlap, but with different timing [Lim 2007]; studied in [Tamayo 2005, Hammer 2009]; biotype el tor; El Tor biotype strain C6709 [Tamayo 2008]
Natural substrates and products in Vibrio cholerae serotype O1: CdgC regulates expression of genes required for Vibrio cholerae polysaccharide synthesis and the transcriptional regulator genes vpsR, vpsT, and hapR. CdgC also regulates expression of genes involved in extracellular protein secretion, flagellar biosynthesis, and virulence factor production. The regulons of CdgC and MbaA overlap, but with different timing [Lim 2007]; cyclic di-3',5'-guanylate + H2O -> 5'phosphoguanylyl(3'-5')guanosine [Hammer 2009]; cyclic di-3',5'-guanylate + H2O -> 5'-phosphoguanylyl(3'-5')guanosine [Tamayo 2008]
Substrates and products in Vibrio cholerae serotype O1: cyclic di-3',5'-guanylate + H2O -> 5'-phosphoguanylyl(3'-5')guanosine [Tamayo 2005]; no substrate: cyclic guanosine monophosphate [Tamayo 2005]
Metals and ions in Vibrio cholerae serotype O1: Mg2+ (or Mn2+, required, with Mg2+ being more efficient. Enzyme activity increases with with increasing Mg2+ concentration up to 25 mM MgCl2) [Tamayo 2005]; Mn2+ (or Mg2+, required, with Mg2+ being more efficient) [Tamayo 2005]
Activators (+) in Vibrio cholerae serotype O1: KCl (highest catalytic activity in presence of 25 mM KCl) [Tamayo 2005]; cyclic-di-GMP phosphodiesterase activity of CdpA is regulated by its inactive degenerate GGDEF domain [Tamayo 2008]
Inhibitors (-) in Vibrio cholerae serotype O1: Ca2+ (strong) [Tamayo 2005]; Zn2+ (strong) [Tamayo 2005]
KM in Vibrio cholerae serotype O1: 0.00006 mM for cyclic di-3',5'-guanylate (23°C, pH 7.0) [Tamayo 2005]
Function in Vibrio cholerae serotype O1: physiological function (CdpA inhibits biofilm formation but has no effect on colonization of the infant mouse small intestine) [Tamayo 2008]
Expression in Vibrio cholerae serotype O1: cdpA is expressed during in vitro growth in a biofilm but is not expressed in vivo until the late stage of infection, after colonization has occurred, cdpA expression is not regulated by cyclic-di-GMP concentration [Tamayo 2008]; up-regulated (cdpA is expressed during in vitro growth in a biofilm but is not expressed in vivo until the late stage of infection, after colonization has occurred) [Tamayo 2008]
Variants in Vibrio cholerae serotype O1: E170A (mutation in metal binding site, loss of activity) [Tamayo 2005]; D289A (VCA0681, mutation in active site, eliminated VCA0681 repression of vpsL-lux, biofilm formation not repressed by mutant contrary to wild-type. Expression of the active-site mutant (D289A) in a luxO D47E strain has little effect on cyclic di-3',5'-guanylate levels) [Hammer 2009]
pH optimum in Vibrio cholerae serotype O1: 7 [Tamayo 2005]
pH range in Vibrio cholerae serotype O1: 5-9 (no significant changes in reaction rates within this range) [Tamayo 2005]
Temperature optimum in Vibrio cholerae serotype O1: 23-30 °C [Tamayo 2005]
Thermal stability in Vibrio cholerae serotype O1: 52 °C (loss of activity above) [Tamayo 2005]; 65 °C (no residual activity) [Tamayo 2005]
Cloning in Vibrio cholerae serotype O1: autoinducer-deficient Vibrio cholerae strain transformed with library of random Vibrio cholerae genomic fragments fused to a promoterless luciferase cassette. Verification of Quorum sensing (QS) regulation: wild-type Vibrio cholerae El and QS mutants are transformed with each candidate reporter plasmid, each candidate exhibits similar expression pattern in a luxO D47E strain (response regulator luxO) and a hapR strain (QS transcription factor HapR) that both simulate low cell density, indicating expression of each target gene is dependent on LuxO-P as well as HapR. VCA0681 is overexpressed in Vibrio cholerae luxO D47Eel: reduction of reporter expression. Deletion of either VCA0681 from the Vibrio cholerae El genome does not alter biofilm formation (transcriptional activator vps expression). Absolute level of vps expression in the (HapR minus) Vibrio cholerae El strain 100 times higher than that of wild-type (HapR minus) Vibrio cholerae C1 strain [Hammer 2009]; VCA0895 is overexpressed in Vibrio cholerae luxO D47Eel: growth inhibition, deletion of vca0895 from the Vibrio cholerae El genome does not alter biofilm formation (transcriptional activator vps expression) [Hammer 2009]
Names used in Vibrio cholerae serotype O1: CdgC [Lim 2007]; MbaA [Lim 2007]; VieA [Tamayo 2005]; HD-GYP [Hammer 2009]; c-di-GMP phosphodiesterase [Tamayo 2008]; CdpA [Tamayo 2008]; CdpA (CdpA possesses PDE activity) [Tamayo 2008]; cyclic di-GMP phosphodiesterase [Tamayo 2008]; PDE [Tamayo 2008]

Protein in Persephonella marina: gene perma_0986 [Bellini 2014]
Natural substrates and products in Persephonella marina: cyclic di-3',5'-guanylate + H2O -> 5'-phosphoguanylyl(3'->5')guanosine (product: final product is GMP) [Bellini 2014]
Substrates and products in Persephonella marina: substrate and product binding structures, overview [Bellini 2014]
Metals and ions in Persephonella marina: Fe2+ (trinuclear Fe binding site located at the bottom of the HD-GYP domain cavity formed by the two claws of the open chela. Residues E185, H189, H221, D222, H250, H276, H277, and D305 are involved in metal binding) [Bellini 2014]; Mg2+ (required for catalysis) [Bellini 2014]; Mn2+ (required for catalysis) [Bellini 2014]
Function in Persephonella marina: the enzyme comprises a HD-GYP domain fused to a GAF domain. D183 and K225 are catalytic residues, GYP domain residues R314, K317, G284, Y285 and P286 are involved in substrate binding, substrate and product binding structures, overview [Bellini 2014]
Variants in Persephonella marina: D183A (site-directed mutagenesis, the mutant shows reduced catalytic activity compared to the wild-type enzyme) [Bellini 2014]; D222A (site-directed mutagenesis, the mutant shows highly reduced catalytic activity compared to the wild-type enzyme) [Bellini 2014]; D305A (site-directed mutagenesis, the mutant shows reduced catalytic activity compared to the wild-type enzyme) [Bellini 2014]; E185A (site-directed mutagenesis, the mutant shows reduced catalytic activity compared to the wild-type enzyme) [Bellini 2014]; G284A (site-directed mutagenesis, the mutant shows reduced catalytic activity compared to the wild-type enzyme) [Bellini 2014]; H189A (site-directed mutagenesis, the mutant shows highly reduced catalytic activity compared to the wild-type enzyme) [Bellini 2014]; H221A (site-directed mutagenesis, the mutant shows highly reduced catalytic activity compared to the wild-type enzyme) [Bellini 2014]; H250A (site-directed mutagenesis, the mutant shows highly reduced catalytic activity compared to the wild-type enzyme) [Bellini 2014]; H276A (site-directed mutagenesis, the mutant shows highly reduced catalytic activity compared to the wild-type enzyme) [Bellini 2014]; H277A (site-directed mutagenesis, the mutant shows highly reduced catalytic activity compared to the wild-type enzyme) [Bellini 2014]; K225A (site-directed mutagenesis, the mutant shows reduced catalytic activity compared to the wild-type enzyme) [Bellini 2014]; K317A (site-directed mutagenesis, the mutant shows reduced catalytic activity compared to the wild-type enzyme) [Bellini 2014]; P286A (site-directed mutagenesis, the mutant shows reduced catalytic activity compared to the wild-type enzyme) [Bellini 2014]; R314 A (site-directed mutagenesis, the mutant shows reduced catalytic activity compared to the wild-type enzyme) [Bellini 2014]; Y285 A (site-directed mutagenesis, the mutant shows reduced catalytic activity compared to the wild-type enzyme) [Bellini 2014]
Subunits in Persephonella marina: dimer (the enzyme forms a dimer with each monomer consisting of an N-terminal GAF domain connected to a C-terminal HD-GYP domain by an approximately 42 residue-long helix. Assembly of the head-to-head dimer relies exclusively on the GAF domain and the long alpha5 helix with the HD-GYP domain playing no role in the dimeric interface, crstal structure analysis, overview) [Bellini 2014]; primary sequence and three-dimensional structure comparisons, overview [Bellini 2014]
pH optimum in Persephonella marina: 7.6 (assay at) [Bellini 2014]
Temperature optimum in Persephonella marina: 37 °C (assay at) [Bellini 2014]
Crystal structure in Persephonella marina: purified recombinant detagged enzyme in complex with Fe2+, substrate cyclic di-3',5'-guanylate or final product GMP, hanging drop vapour diffusion method, mixing of equal volumes of 10 mg/ml protein with a precipitant solution made up of 0.1 M MES pH 6.5, 0.9 M succinic acid, and 2% PEG 2000, anomalous X-ray diffraction structure determination and analysis at 2.03-2.8 A resolution [Bellini 2014]
Cloning in Persephonella marina: gene perma_0986, expression of N-terminally His6-tagged enzyme in Escherichiia coli strain BL21 (DE3) [Bellini 2014]
Purification in Persephonella marina: recombinant N-terminally His6-tagged enzyme from Escherichiia coli strain BL21(DE3) by nickel affinity chromatography and cleavage of the the His-tag by HRV 3C protease [Bellini 2014]
Names used in Persephonella marina: GAF/HD-GYP protein [Bellini 2014]; HD-GYP domain cyclic-di-GMP phosphodiesterase [Bellini 2014]; HD-GYP phosphodiesterase [Bellini 2014]; perma_0986 [Bellini 2014]; PmGH [Bellini 2014]

Protein in Klebsiella pneumoniae: studied in [Barends 2009]
Substrates and products in Klebsiella pneumoniae: cyclic di-3',5'-guanylate + H2O -> 5'-phosphoguanylyl(3'-5')guanosine [Barends 2009]
Cofactors in Klebsiella pneumoniae: Calmodulin [Barends 2009]
Inhibitors (-) in Klebsiella pneumoniae: Ca2+ (complete inhibition at 10 mM) [Barends 2009]; Cu2+ (complete inhibition at 10 mM) [Barends 2009]; Zn2+ (complete inhibition at 10 mM) [Barends 2009]
kcat in Klebsiella pneumoniae: 0.13 s-1 for cyclic di-3',5'-guanylate (wild type enzyme, at pH 7.5, 20°C, under dark conditions) [Barends 2009]; 0.27 s-1 for cyclic di-3',5'-guanylate (mutant enzyme R93S, at pH 7.5, 20°C, under dark conditions) [Barends 2009]; 0.54 s-1 for cyclic di-3',5'-guanylate (wild type enzyme, at pH 7.5, 20°C, under light conditions) [Barends 2009]; 0.64 s-1 for cyclic di-3',5'-guanylate (wild type enzyme, in the presence of 10 mM Mn2+, at pH 7.5, 20°C, under dark conditions) [Barends 2009]; 1.17 s-1 for cyclic di-3',5'-guanylate (wild type enzyme, in the presence of 10 mM Mn2+, at pH 7.5, 20°C, under light conditions) [Barends 2009]; 1.42 s-1 for cyclic di-3',5'-guanylate (mutant enzyme R93S, at pH 7.5, 20°C, under light conditions) [Barends 2009]; 1.84 s-1 for cyclic di-3',5'-guanylate (wild type enzyme, at pH 8.0, 20°C, under dark conditions) [Barends 2009]; 2.06 s-1 for cyclic di-3',5'-guanylate (mutant enzyme L128C/G353C, at pH 7.5, 20°C, under dark conditions) [Barends 2009]; 2.54 s-1 for cyclic di-3',5'-guanylate (wild type enzyme, at pH 8.0, 20°C, under light conditions) [Barends 2009]; 3.48 s-1 for cyclic di-3',5'-guanylate (mutant enzyme L128C/G353C, at pH 7.5, 20°C, under light conditions) [Barends 2009]; 6.17 s-1 for cyclic di-3',5'-guanylate (wild type enzyme, at pH 9.3, 20°C, under light conditions) [Barends 2009]; 6.7 s-1 for cyclic di-3',5'-guanylate (wild type enzyme, at pH 9.3, 20°C, under dark conditions) [Barends 2009]
Variants in Klebsiella pneumoniae: L128C/G353C (the mutant shows higher catalytic efficiency at pH 7.5 and 20°C compared to the wild type enzyme under light and dark conditions) [Barends 2009]; R93S (the mutant shows higher catalytic efficiency at pH 7.5 and 20°C compared to the wild type enzyme under light and dark conditions) [Barends 2009]; S309C/S312C (inactive at pH 7.5 and 20°C under dark and light conditions) [Barends 2009]
Subunits in Klebsiella pneumoniae: dimer [Barends 2009]
Crystal structure in Klebsiella pneumoniae: BlrP1 is crystallized at 4°C in the dark using polyethyleneglycol in the presence of cyclic-di-GMP and Ca2+ [Barends 2009]
Names used in Klebsiella pneumoniae: BlrP1 (also known as KPN 01598, BlrP1 consists of a BLUF sensor domain and a phosphodiesterase EAL output domain which hydrolyses cyclic dimeric GMP, so BlrP1 possesses c-di-GMP-phosphodiesterase activity) [Barends 2009]; cyclic nucleotide phosphodiesterase [Barends 2009]

Protein in Shewanella woodyi: studied in [Lahiri 2014]
Function in Shewanella woodyi: an heme-nitric oxide/oxygen binding protein, H-NOX , in the biofilm-dwelling bacterium Shewanella woodyi mediates NO-induced biofilm dispersal. SwH-NOX is cocistronic with a gene encoding a dual-functioning diguanylate cyclase/phosphodiesterase enzyme, designated here as H-NOX-associated cyclic-di-GMP processing enzyme, HaCE. Interaction analysis of recombinant enzyme with recombinnat wild-type SwH-NOX and mutants E16K, F17A, and E20K, the mutants show a weaker binding of the enzyme HaCE compared to the wild-type, overview Shewanella woodyi [Lahiri 2014]; physiological function the dual-functioning diguanylate cyclase/phosphodiesterase enzyme is responsible for regulating the intracellular concentrations of cyclic-di-GMP, a secondary signaling molecule essential to biofilm formation in bacteria [Lahiri 2014]
Subunits in Shewanella woodyi: dimer 2 * 74500, in solution, sedimentation equilibrium analysis [Lahiri 2014]; More wild-type heme-nitric oxide/oxygen binding protein , SwH-NOX, alone exists as a monomer and the cyclic-di-GMP phosphodiesterase, SwHaCE, as a dimer [Lahiri 2014]; tetramer 2 * 74500 + 2 * 23000, about, sedimentation equilibrium analysis, the dual-functioning diguanylate cyclase/phosphodiesterase enzyme, formed by heme-nitric oxide/oxygen binding protein and cyclic-di-GMP processing enzyme, builds a tetrameric structure [Lahiri 2014]
Molecular weight in Shewanella woodyi: 23000 2 * 74500 + 2 * 23000, about, sedimentation equilibrium analysis, the dual-functioning diguanylate cyclase/phosphodiesterase enzyme, formed by heme-nitric oxide/oxygen binding protein and cyclic-di-GMP processing enzyme, builds a tetrameric structure [Lahiri 2014]; 74500 2 * 74500 + 2 * 23000, about, sedimentation equilibrium analysis, the dual-functioning diguanylate cyclase/phosphodiesterase enzyme, formed by heme-nitric oxide/oxygen binding protein and cyclic-di-GMP processing enzyme, builds a tetrameric structure [Lahiri 2014]; 74500 2 * 74500, in solution, sedimentation equilibrium analysis [Lahiri 2014]; 144300 dimeric enzyme, sedimentation equilibrium analysis [Lahiri 2014]; 197200 tetrameric heterotetramer of dual-functioning diguanylate cyclase/phosphodiesterase enzyme complex, sedimentation equilibrium analysis [Lahiri 2014]
Temperature optimum in Shewanella woodyi: 25 assay at [Lahiri 2014]
Cloning in Shewanella woodyi: recombinant expression of His-tagged enzyme in Escherichia coli strain BL21(DE3)pLysS [Lahiri 2014]
Purification in Shewanella woodyi: recombinant His-tagged enzyme from Escherichia coli strain BL21(DE3)pLysS cell-free supernatant by nickel affinity chromatography [Lahiri 2014]
Names used in Shewanella woodyi: diguanylate cyclase/phosphodiesterase [Lahiri 2014]; H-NOX-associated cyclic-di-GMP processing enzyme [Lahiri 2014]; HaCE [Lahiri 2014]
pH Optimum in Shewanella woodyi: 7.5 assay at [Lahiri 2014]

Protein in Thermotoga maritima: TM_0186 (Q9WY30) [Miner 2016]
Natural substrates and products in Thermotoga maritima: 3',5'-di-cGMP + H2O -> 5'-phosphoguanylyl-(3'->5')guanosine [Miner 2016]; 5'-phosphoguanylyl-(3'->5')guanosine + H2O -> 2 5'-GMP [Miner 2016]
Metals and ions in Thermotoga maritima: Iron (accommodates di- and triiron active site) [Miner 2016]; Mn2+ (contains Mn2+) [Miner 2016]; the enzyme can accommodate both di- and trimetal active sites. An as-isolated iron-containing TM0186 has an oxo/carboxylato-bridged diferric site, and the reduced diferrous form is necessary and sufficient to catalyze conversion of cyclic di-GMP to 5'-phosphoguanylyl(3',5')guanosine. Similar cyclic di-GMP phosphodiesterase activities are obtained with divalent iron or manganese. A Glu residue conserved in a subset of homologous enzymes is required for formation of the trimetal site and can also serve as a labile ligand to the dimetal site [Miner 2016]
Variants in Thermotoga maritima: D289A (inactive) [Miner 2016]; E169A (the mutant enzyme is active with 3',5'-di-cGMP) [Miner 2016]; H173A (inactive) [Miner 2016]
Subunits in Thermotoga maritima: x * 90000, His6- and maltose binding protein-tagged enzyme, SDS-PAGE [Miner 2016]
Molecular weight in Thermotoga maritima: 90000 Da (gel filtration) [Miner 2016]
Cloning in Thermotoga maritima: expressed in Escherichia coli BL21pLysE (DE3) cells [Miner 2016]
Purification in Thermotoga maritima: amylose resin column chromatography [Miner 2016]
Names used in Thermotoga maritima: c-di-GMP phosphodiesterase [Miner 2016]; cyclic di-GMP phosphodiesterase [Miner 2016]; HD-GYP [Miner 2016]; TM0186 [Miner 2016]; TM_0186 [Miner 2016]

Protein in Shewanella oneidensis: pdeB (Q8EJM6) (PNNL strain, gene pdeB) [Chao 2013]
Natural substrates and products in Shewanella oneidensis: cyclic di-3',5'-guanylate + H2O -> 5'-phosphoguanylyl(3'->5')guanosine [Chao 2013]
Function in Shewanella oneidensis: malfunction (a pdeB deletion mutant exhibits decreased swimming motility and increased biofilm formation under rich growth medium conditions, which is consistent with an increase in intracellular c-di-GMP. A mutation inactivating the EAL domain also produces similar swimming and biofilm phenotypes, indicating that the increase in c-di-GMP is likely due to a loss in phosphodiesterase activity. Transcriptional profiling by DNA microarray analysis of biofilms of pdeB (in-frame deletion and EAL) mutant cells reveals that expression of genes involved in sulfate uptake and assimilation are repressed. Addition of sulfate recovers cell mobility of the mutants) [Chao 2013]; physiological function (the organism forms biofilms on mineral surfaces through a process controlled by the cyclic dinucleotide messenger c-di-GMP. Cellular concentrations of c-di-GMP are maintained by proteins containing GGDEF and EAL domains, which encode diguanylate cyclases for c-di-GMP synthesis and phosphodiesterases for c-di-GMP hydrolysis, respectively. The enzyme PdeB contains a GGDEF-EAL multidomain and an additional Per-Arnt-Sim (PAS) sensor domain. The purified enzyme PdeB exhibits phosphodiesterase activity via the EAL domain, but no diguanylate cyclase activity) [Chao 2013]
Localisation in Shewanella oneidensis: membrane (the transmembrane protein contains two transmembrane segments, positions 7 to 29 and 230 to 252) [Chao 2013]
Variants in Shewanella oneidensis: E634A (site-directed mutagenesis) [Chao 2013]; generation of GFP-tagged or untagged markerless in-frame deletion mutants and chromosomal gene replacement [Chao 2013]
Subunits in Shewanella oneidensis: enzyme domain structure analysis, overview [Chao 2013]
pH optimum in Shewanella oneidensis: 7.6 (assay at) [Chao 2013]
Temperature optimum in Shewanella oneidensis: 30 °C (assay at) [Chao 2013]
Cloning in Shewanella oneidensis: gene pdeB, gene expression profiling and quantitative PCR in wild-type and mutant cells, expression of GFP-tagged mutant enzymes, expression of N-terminally maltose-binding protein tagged and C-terminally His6 tagged truncated wild-type enzyme and mutant E364A in Escherichia coli strain Tuner(DE3)pLysS [Chao 2013]
Purification in Shewanella oneidensis: recombinant N-terminally maltose-binding protein tagged and C-terminally His6 tagged truncated wild-type enzyme and mutant E364A from Escherichia coli strain Tuner(DE3)pLysS by nicel affinity and amylose affinity chromatography [Chao 2013]
Names used in Shewanella oneidensis: c-di-GMP-hydrolyzing-phosphodiesterase [Chao 2013]; PAS-GGDEF-EAL domain-containing protein [Chao 2013]; PDE [Chao 2013]; PdeB [Chao 2013]; SO0437 [Chao 2013]

Protein in Caulobacter vibrioides: protein CC3396 containing both an EAL and GGDEF motif [Christen 2005]
Substrates and products in Caulobacter vibrioides: 5'-phosphoguanylyl(3'-5')guanosine + H2O -> guanosine 5'-monophosphate + guanosine [Christen 2005]; cyclic di-3',5'-guanylate + H2O -> 5'-phosphoguanylyl(3'-5')guanosine [Christen 2005]
Metals and ions in Caulobacter vibrioides: Mg2+ (required) [Christen 2005]
Activators (+) in Caulobacter vibrioides: GTP (specifically activates phosphodiesterase activity by binding to GGDEF domain. Activation occurs via lowering the Km value for cyclic diguanylate, under physiological conditions enzyme activity is fully induced. KD value 0.004 mM) [Christen 2005]
Inhibitors (-) in Caulobacter vibrioides: Ca2+ (strong) [Christen 2005]
KM in Caulobacter vibrioides: 0.00042 mM for cyclic di-3',5'-guanylate (presence of 0.004 mM GTP, pH 8.0, 30°C) [Christen 2005]
Specific activity in Caulobacter vibrioides: 0.12 µmol/min/mg (hydrolysis of 5-phosphoguanylyl(3-5)guanosine, recombinant enzyme, pH 8.0, 30°C) [Christen 2005]; 2.42 µmol/min/mg (synthesis of 5-phosphoguanylyl(3-5)guanosine, recombinant enzyme, pH 8.0, 30°C) [Christen 2005]
Localisation in Caulobacter vibrioides: soluble [Christen 2005]
Variants in Caulobacter vibrioides: E323Q (mutation in EAL motif, both catalytic activity and induction by GTP are not affected) [Christen 2005]; enzyme deletion mutant shows 80% reduction in catalytic activity. Isolated C-terminal EAL domain shows no significant reduxtion in catalytic activity [Christen 2005]
Subunits in Caulobacter vibrioides: catalytic activity is confined to the C-terminal EAL domain. The GGDEF domain lacks diguanylate cyclase activity but is able to bind GTP which results in activation of the phosphodiresterase activity in the neighbouring EAL domain [Christen 2005]
Cloning in Caulobacter vibrioides: expression in Escherichia coli, His-tag [Christen 2005]
Names used in Caulobacter vibrioides: CC3396 [Christen 2005]

Protein in Borreliella burgdorferi: gene pdeB [Sultan 2011]
Natural substrates and products in Borreliella burgdorferi: cyclic di-3',5'-guanylate + H2O -> 5'-phosphoguanylyl(3'-5')guanosine (BB0374/PdeB specifically hydrolyzed cyclic di-GMP) [Sultan 2011]
Substrates and products in Borreliella burgdorferi: cyclic di-3',5'-guanylate + H2O -> 5'-phosphoguanylyl(3'-5')guanosine [Sultan 2011]
Metals and ions in Borreliella burgdorferi: Mg2+ (required) [Sultan 2011]
KM in Borreliella burgdorferi: 0.0000029 mM for cyclic di-3',5'-guanylate (pH and temperature not specified in the publication) [Sultan 2011]
Function in Borreliella burgdorferi: physiological function (PdeB is a functional cyclic di-GMP PDE, and PdeA and PdeB are the only active PDEs in Borrelia burgdorferi) [Sultan 2011]
Variants in Borreliella burgdorferi: construction of a pdeA pdeB double mutant and a pdeB single mutant. pdeB single mutant cells exhibit significantly increased flexing, indicating a role for cyclic di-GMP in motility. While virulence in needle-inoculated C3H/HeN mice does not appear to be altered significantly in pdeB mutant cells, these cells exhibit a reduced ability to survive in Ixodes scapularis ticks. All phenotypes are restored when the mutant is complemented [Sultan 2011]
pH optimum in Borreliella burgdorferi: 8 (assay at) [Sultan 2011]
Temperature optimum in Borreliella burgdorferi: 30 °C (assay at) [Sultan 2011]
Names used in Borreliella burgdorferi: BB0374 [Sultan 2011]; EAL domain phosphodiesterase [Sultan 2011]; HD-GYP domain cyclic di-GMP phosphodiesterases [Sultan 2011]; HD-GYP domain cyclic dimeric GMP phosphodiesterase [Sultan 2011]; PdeA [Sultan 2011]; PdeB [Sultan 2011]

Protein in Clostridioides difficile: sveral strains [Bordeleau 2011]; gene pdeH [Gao 2014]
Natural substrates and products in Clostridioides difficile: cyclic di-3',5'-guanylate + H2O -> 5'-phosphoguanylyl(3'-5')guanosine [Bordeleau 2011]
Substrates and products in Clostridioides difficile: CD0522 has dual enzymatic activity, as cyclic di-GMP phosphodiestrase and as diguanylate cyclase [Bordeleau 2011]
Activators (+) in Clostridioides difficile: GTP (required by PDE CD0757) [Bordeleau 2011]
Function in Clostridioides difficile: physiological function (Clostridium difficile encodes a large assortment of functional DGCs and PDEs, revealing that cyclic di-GMP signalling is an important and well-conserved signal transduction system in the human pathogen. The second messenger cyclic di-3',5'-guanylate is degraded by phosphodiesterases that contain either an EAL or an HD-GYP conserved domain) [Bordeleau 2011]
Variants in Clostridioides difficile: system development to survey the activity of putative c-di-GMP metabolic enzymes, method design and evaluation, overview. Generation of 19 inducible translational fusion constructs for genes encoding putative c-di-GMP phosphodiesterases from Clostridium difficile 630 in engineered Clostridium difficile strain NPS235. To construct a c-di-GMP-responsive biosensor, a chimeric ribo switch is engineered upstream of the coding sequence for green fluorescent protein with nucleotides -564 to-86 of Bacillus cereus gene bc_4140 of strain ATCC 14579, containing an M-box riboswitch promoter, aptamer, transcriptional terminator, and flanking sequences, as a scaffold, construction of c-di-GMP riboswitch reporter strains using main parts of the sequence from Bacillus cereus strain ATCC 14579, gene bc_4140, UniProt ID Q818V1 and the aptamer sequence from a c-di-GMP-responsive riboswitch (GEMM motif), of Bacillus cereus gene bce_0489, strain ATCC 10987 [Gao 2014]
Cloning in Clostridioides difficile: ectopic expression of 31 of the conserved genes from 20 genomes of Clostridium difficile for comparison of their effect on motility and biofilm formation. Most of the PDEs are active in a Vibrio cholerae model [Bordeleau 2011]; recombinant expression of genetic constructs in Bacillus subtilis strain DS2569 to generate phage lysates for transduction [Gao 2014]
Names used in Clostridioides difficile: CD0757 [Bordeleau 2011]; PDE [Bordeleau 2011]; c-di-GMP phosphodiesterase [Gao 2014]; PdeH [Gao 2014]

Protein in Mycobacterium tuberculosis: genes 1357c and Rv 1354c [Gupta 2010]
Natural substrates and products in Mycobacterium tuberculosis: Protein Rv 1357c, named as MtbPDE, is an EAL domain protein and degrades cyclic di-GMP to pGpG in vitro. MtbDGC is a bifunctional protein, which can synthesize and degrade cyclic di-GMP in vitro [Gupta 2010]
Substrates and products in Mycobacterium tuberculosis: cyclic di-3',5'-guanylate + H2O -> 5'-phosphoguanylyl(3'-5')guanosine [Gupta 2010]
Function in Mycobacterium tuberculosis: physiological function (cyclic di-GMP, a bacterial second messenger plays a key role in survival and adaptation of bacteria under different environmental conditions. The level of cyclic di-GMP is regulated by two opposing activities, namely diguanylate cyclase, DGC, and phosphodiesterase, PDE-A, exhibited by GGDEF and EAL domain, respectively, in the same protein. Mycobacterium tuberculosis possesses a bifunctional GGDEF-EAL domain protein, i.e. MtbDGC, showing both these activities, while protein Rv 1357c, named as MtbPDE, is an EAL domain protein and degrades cyclic di-GMP to pGpG in vitro) [Gupta 2010]
Variants in Mycobacterium tuberculosis: C406S (site-directed mutagenesis of enzyme MtbDGC, the mutant is catalytically inactive) [Gupta 2010]; expression of Mtbdgc in Mycobacterium smegmatis complements the MSDGC-1 knock out strain by restoring the long term survival of Mycobacterium smegmatis [Gupta 2010]
Subunits in Mycobacterium tuberculosis: MtbDGC contains cysteine pairs Cys94-Cys584, Cys2-Cys479 and Cys429-Cys614, and one unbound Cys406. Structure-function relationship, homology modeling, minimization and model validation, overview [Gupta 2010]
pH optimum in Mycobacterium tuberculosis: 7.9 (assay at) [Gupta 2010]
Cloning in Mycobacterium tuberculosis: genes 1357c and Rv 1354c, expression of enzymes MtbDGC and MtbPDE as His-tagged proteins in inculsion bodies [Gupta 2010]
Purification in Mycobacterium tuberculosis: recombinant His-tagged MtbDGC and MtbPDE by nickel affinity chromatography from inclusion bodies [Gupta 2010]
Renaturation in Mycobacterium tuberculosis: refolding of recombinant His-tagged MtbDGC and MtbPDE after purification from inclusion bodies via stepwise dialysis [Gupta 2010]
Names used in Mycobacterium tuberculosis: MtbDGC [Gupta 2010]; MtbPDE [Gupta 2010]

References:
[Lim 2007] Lim, B.; Beyhan, S.; Yildiz, F.H. Regulation of Vibrio polysaccharide synthesis and virulence factor production by CdgC, a GGDEF-EAL domain protein, in Vibrio cholerae (2007), J. Bacteriol., 189, 717-729.
[Christen 2005] Christen, M.; Christen, B.; Folcher, M.; Schauerte, A.; Jenal, U. Identification and characterization of a cyclic di-GMP-specific phosphodiesterase and its allosteric control by GTP (2005), J. Biol. Chem., 280, 30829-30837.
[Tamayo 2005] Tamayo, R.; Tischler, A.D.; Camilli, A. The EAL domain protein VieA is a cyclic diguanylate phosphodiesterase (2005), J. Biol. Chem., 280, 33324-33330.
[Hammer 2009] Hammer, B.K.; Bassler, B.L. Distinct sensory pathways in Vibrio cholerae El Tor and classical biotypes modulate cyclic dimeric GMP levels to control biofilm formation (2009), J. Bacteriol., 191, 169-177.
[Tamayo 2008] Tamayo, R.; Schild, S.; Pratt, J.T.; Camilli, A. Role of cyclic di-GMP during el tor biotype Vibrio cholerae infection: characterization of the in vivo-induced cyclic di-GMP phosphodiesterase CdpA (2008), Infect. Immun., 76, 1617-1627.
[Barends 2009] Barends, T.R.; Hartmann, E.; Griese, J.J.; Beitlich, T.; Kirienko, N.V.; Ryjenkov, D.A.; Reinstein, J.; Shoeman, R.L.; Gomelsky, M.; Schlichting, I. Structure and mechanism of a bacterial light-regulated cyclic nucleotide phosphodiesterase (2009), Nature, 459, 1015-1018.
[Sultan 2011] Sultan, S.Z.; Pitzer, J.E.; Boquoi, T.; Hobbs, G.; Miller, M.R.; Motaleb, M.A. Analysis of the HD-GYP domain cyclic dimeric GMP phosphodiesterase reveals a role in motility and the enzootic life cycle of Borrelia burgdorferi (2011), Infect. Immun., 79, 3273-3283.
[Bordeleau 2011] Bordeleau, E.; Fortier, L.; Malouin, F.; Burrus, V. c-di-GMP turn-over in Clostridium difficile is controlled by a plethora of diguanylate cyclases and phosphodiesterases (2011), PLoS Genet., 7, e1002039.
[Gupta 2010] Gupta, K.; Kumar, P.; Chatterji, D. Identification, activity and disulfide connectivity of c-di-GMP regulating proteins in Mycobacterium tuberculosis (2010), PLoS ONE, 5, e15072.
[Gao 2014] Gao, X.; Dong, X.; Subramanian, S.; Matthews, P.M.; Cooper, C.A.; Kearns, D.B.; Dann, C.E. Engineering of Bacillus subtilis strains to allow rapid characterization of heterologous diguanylate cyclases and phosphodiesterases (2014), Appl. Environ. Microbiol., 80, 6167-6174.
[Lahiri 2014] Lahiri, T.; Luan, B.; Raleigh, D.P.; Boon, E.M. A structural basis for the regulation of an H-NOX-associated cyclic-di-GMP synthase/phosphodiesterase enzyme by nitric oxide-bound H-NOX (2014), Biochemistry, 53, 2126-2135.
[Chao 2013] Chao, L.; Rakshe, S.; Leff, M.; Spormann, A.M. PdeB, a cyclic Di-GMP-specific phosphodiesterase that regulates Shewanella oneidensis MR-1 motility and biofilm formation (2013), J. Bacteriol., 195, 3827-3833.
[Bellini 2014] Bellini, D.; Caly, D.L.; McCarthy, Y.; Bumann, M.; An, S.Q.; Dow, J.M.; Ryan, R.P.; Walsh, M.A. Crystal structure of an HD-GYP domain cyclic-di-GMP phosphodiesterase reveals an enzyme with a novel trinuclear catalytic iron centre (2014), Mol. Microbiol., 91, 26-38.
[Miner 2016] Miner, K.D.; Kurtz, D.M. Active site metal occupancy and cyclic di-GMP phosphodiesterase activity of Thermotoga maritima HD-GYP (2016), Biochemistry, 55, 970-979 .